Compound: beta-D-Glucosyl-1-phosphoundecaprenol
KEGG compound C04403

[Properties]
- Formula: C61H101O9P
- Exact mass: 1008.7183
- Mol weight: 1009.423

[Classification]
- Lipids > PR  Prenol lipids > PR03 Polyprenols > PR0302 Bactoprenol monophosphates

[Cross-references]
- PubChem: 7039
- 3DMET: B01740
- NIKKAJI: J2.692.036A
